ATP:N-acetyl-D-galactosamine 1-phosphotransferase
KEGG reaction R08967

## Equation
N-Acetyl-D-galactosamine + ATP <=> N-Acetyl-alpha-D-galactosamine 1-phosphate + ADP

## Compounds
* ATP (C00002, C10H16N5O13P3)
* ADP (C00008, C10H15N5O10P2)
* N-Acetyl-D-galactosamine (C01132, C8H15NO6)
* N-Acetyl-alpha-D-galactosamine 1-phosphate (C18060, C8H16NO9P)

## Substrate-product pairs
* ATP / ADP (RC00002)
* N-Acetyl-D-galactosamine / N-Acetyl-alpha-D-galactosamine 1-phosphate (RC00078)

## Pathways
* Amino sugar and nucleotide sugar metabolism (map00520)
* Metabolic pathways (map01100)
* Biosynthesis of nucleotide sugars (map01250)

## Enzymes
* N-acetylgalactosamine kinase (EC 2.7.1.157)
* N-acetylhexosamine 1-kinase (EC 2.7.1.162)

## Orthologs
* N-acetylgalactosamine kinase (GALK2, K18674): human GALK2; Arabidopsis GALK

## Cross-references
* RHEA: 12620
